RHEA:16405: benzyl-2-methyl-hydroxybutyrate dehydrogenase

Enzyme classification: EC 1.1.1.217, benzyl-2-methyl-hydroxybutyrate dehydrogenase
Equation: benzyl (2R,3S)-2-methyl-3-hydroxybutanoate + NADP(+) = benzyl 2-methyl-3-oxobutanoate + NADPH + H(+)
Left side:
- benzyl (2R,3S)-2-methyl-3-hydroxybutanoate [benzyl (2R,3S)-3-hydroxy-2-methylbutanoate]: CHEBI:16239; formula C12H16O3, charge 0; SMILES C[C@H](O)[C@@H](C)C(=O)OCc1ccccc1
- NADP(+) [NADP(3−)]: CHEBI:58349; formula C21H25N7O17P3, charge -3; SMILES NC(=O)c1ccc[n+]([C@@H]2O[C@H](COP(=O)([O-])OP(=O)([O-])OC[C@H]3O[C@@H](n4cnc5c(N)ncnc54)[C@H](OP(=O)([O-])[O-])[C@@H]3O)[C@@H](O)[C@H]2O)c1
Right side:
- benzyl 2-methyl-3-oxobutanoate: CHEBI:16079; formula C12H14O3, charge 0; SMILES CC(=O)C(C)C(=O)OCc1ccccc1
- NADPH [NADPH(4−)]: CHEBI:57783; formula C21H26N7O17P3, charge -4; SMILES NC(=O)C1=CN([C@@H]2O[C@H](COP(=O)([O-])OP(=O)([O-])OC[C@H]3O[C@@H](n4cnc5c(N)ncnc54)[C@H](OP(=O)([O-])[O-])[C@@H]3O)[C@@H](O)[C@H]2O)C=CC1
- H(+) [hydron]: CHEBI:15378; formula H, charge 1; SMILES [H+]
Reaction SMILES (left to right): C[C@H](O)[C@@H](C)C(=O)OCC1=CC=CC=C1.NC(=O)C1=CC=C[N+]([C@@H]2O[C@H](COP(=O)([O-])OP(=O)([O-])OC[C@H]3O[C@@H](N4C=NC5=C4N=CN=C5N)[C@H](OP(=O)([O-])[O-])[C@@H]3O)[C@@H](O)[C@H]2O)=C1>>CC(=O)C(C)C(=O)OCC1=CC=CC=C1.NC(=O)C1=CN([C@@H]2O[C@H](COP(=O)([O-])OP(=O)([O-])OC[C@H]3O[C@@H](N4C=NC5=C4N=CN=C5N)[C@H](OP(=O)([O-])[O-])[C@@H]3O)[C@@H](O)[C@H]2O)C=CC1.[H+]
Status: approved, chemically balanced.
Gene Ontology function: GO:0047027 benzyl-2-methyl-hydroxybutyrate dehydrogenase activity
Cross-references: MetaCyc 1.1.1.217-RXN; KEGG R04370
Comment: Published in: "Purification and properties of an asymmetric reduction enzyme of 2-methyl-3-oxobutyrate in baker's yeast." Furuichi, A., Akita, H., Matsukura, H., Oishi, T. and Horikoshi, K. Agric. Biol. Chem. 49 (1985) 2563–2570.
